MNXR115708: aryl-alcohol dehydrogenase (NADP(+))

Reaction: an aromatic primary alcohol + NADP(+) = an aromatic aldehyde + NADPH
Not balanced or not checked.
Compounds:
- an aromatic primary alcohol (MNXM1107911; metacycM:Aromatic-Primary-Alcohols), CH3O*, charge 0, SMILES [*]CO
- NADP(+) (MNXM5; chebi:58349), C21H25N7O17P3, charge -3, SMILES NC(=O)C1=CC=C[N+]([C@@H]2O[C@H](COP(=O)([O-])OP(=O)([O-])OC[C@H]3O[C@@H](N4C=NC5=C4N=CN=C5N)[C@H](OP(=O)([O-])[O-])[C@@H]3O)[C@@H](O)[C@H]2O)=C1
- an aromatic aldehyde (MNXM5058; chebi:33855), CHO*, charge 0, SMILES [*]C=O
- NADPH (MNXM738702; chebi:57783), C21H26N7O17P3, charge -4, SMILES NC(=O)C1=CN([C@@H]2O[C@H](COP(=O)([O-])OP(=O)([O-])OC[C@H]3O[C@@H](N4C=NC5=C4N=CN=C5N)[C@H](OP(=O)([O-])[O-])[C@@H]3O)[C@@H](O)[C@H]2O)C=CC1
EC numbers: 1.1.1.91 (aryl-alcohol dehydrogenase (NADP(+)))

The same reaction in each source database:
- MetaCyc ARYL-ALCOHOL-DEHYDROGENASE-NADP+-RXN: an aromatic primary alcohol + NADP+ <=> an aromatic aldehyde + NADPH + H+
